An enzyme class
Reactions measured:
- Oxalosuccinate <-> CO2 + 2-Oxoglutarate
- NADP+ + Isocitrate <-> H+ + NADPH + Oxalosuccinate
- NADP+ + Isocitrate <-> H+ + NADPH + CO2 + 2-Oxoglutarate
- NADP+ + Oxalosuccinate <-> H+ + NADPH + CO2 + 2-Oxoglutarate
- H+ + NADPH + 2-Oxoglutarate <-> NADP+ + (R)-2-Hydroxyglutarate
- Isocitrate + thio-NADP+ <-> H+ + CO2 + 2-Oxoglutarate + thio-NADPH
- NAD+ + Isocitrate <-> NADH + H+ + CO2 + 2-Oxoglutarate
- NADP+ + D-Isocitrate <-> H+ + NADPH + CO2 + 2-Oxoglutarate
- H+ + NADPH + 2-Oxoglutarate <-> NADP+ + 2-Hydroxyglutarate
- NAD+ + Homoisocitrate <-> NADH + H+ + CO2 + 2-Oxoadipate
- Clomifene + IDH1 <-> Enzyme-inhibitor complex
- IDH1 + Rivaroxaban <-> Enzyme-inhibitor complex
- IDH1 + Dasatinib <-> Enzyme-inhibitor complex
- IDH1 + Demeclocycline <-> Enzyme-inhibitor complex
- AGI-5198 + IDH1 <-> Enzyme-inhibitor complex
- IDH1 + 5-[(5-Oxo-2-thioxoimidazolidin-4-ylidene)methyl]pyridin-2-one <-> Enzyme-inhibitor complex
- NADPH + IDH1 + 5-[(5-Oxo-2-thioxoimidazolidin-4-ylidene)methyl]pyridin-2-one <-> Enzyme-Ligand-Inhibitor complex
- NADPH + IDH1 + 2,6-Bis-((1H-imidazol-1-yl)methyl)-4-(2,4,4-trimethylpentan-2-yl)-phenol <-> Enzyme-Ligand-Inhibitor complex
- IDH1 + 2,6-Bis-((1H-imidazol-1-yl)methyl)-4-(2,4,4-trimethylpentan-2-yl)-phenol <-> Enzyme-inhibitor complex
- NADPH + IDH1 + 2-(N-[2-(Benzimidazol-1-yl)acetyl]-3-fluoroanilino)-N-cyclohexyl-2-(2-methylphenyl)acetamide <-> Enzyme-Ligand-Inhibitor complex
- IDH1 + 2-(N-[2-(Benzimidazol-1-yl)acetyl]-3-fluoroanilino)-N-cyclohexyl-2-(2-methylphenyl)acetamide <-> Enzyme-inhibitor complex
- NADPH + IDH1 <-> Enzyme-NADPH complex
- NADP+ + IDH1 <-> Enzyme-NADP+ complex
- NADP+ + D-threo-Isocitrate <-> H+ + NADPH + CO2 + 2-Oxoglutarate
- IDH1 + Fab ID7 <-> Enzyme-ligand complex
- IDH1 + Fab ID5 <-> Enzyme-ligand complex
- D-Isocitrate + IDH1 <-> Enzyme-ligand complex
- NADP+ + L-Malate <-> Pyruvate + H+ + NADPH + CO2
- 3-Acetylpyridine adenine dinucleotide phosphate + D-Isocitrate <-> H+ + CO2 + 2-Oxoglutarate + Reduced 3-acetylpyridine adenine dinucleotide phosphate

EC 1.1.1.42, isocitrate dehydrogenase (NADP+) (SABIO-RK enzyme)
Other names: isocitrate:NADP+ oxidoreductase (decarboxylating); oxalosuccinate decarboxylase; oxalsuccinic decarboxylase; isocitrate (NADP) dehydrogenase; isocitrate (nicotinamide adenine dinucleotide phosphate) dehydrogenase; NADP-specific isocitrate dehydrogenase; NADP-linked isocitrate dehydrogenase; NADP-dependent isocitrate dehydrogenase; NADP isocitric dehydrogenase; isocitrate dehydrogenase (NADP-dependent); NADP-dependent isocitric dehydrogenase; triphosphopyridine nucleotide-linked isocitrate dehydrogenase-oxalosuccinate carboxylase; NADP+-linked isocitrate dehydrogenase; IDH (ambiguous); dual-cofactor-specific isocitrate dehydrogenase; NADP+-ICDH; NADP+-IDH; IDP; IDP1; IDP2; IDP3
Class: Oxidoreductases > Acting on the CH-OH group of donors > With NAD(+) or NADP(+) as acceptor